MNXR178994: TRANS-RXNAVI-26732.ce.brachyexp.LINEAR-ALPHA-GLUCAN_LINEAR-ALPHA-GLUCAN

Reaction: H(+) [side 1] + ADP [side 1] + linear alpha-glucan [side 1] + phosphate [side 1] = ATP [side 1] + linear alpha-glucan [side 2] + H2O [side 1]
Mass and charge balanced. Transport between compartments.
Compounds:
- H(+) (MNXM1; mnx:PROTON), H, charge 1, SMILES [H+]
- ADP (MNXM40333; chebi:456216), C10H12N5O10P2, charge -3, SMILES NC1=NC=NC2=C1N=CN2[C@@H]1O[C@H](COP(=O)([O-])OP(=O)([O-])[O-])[C@@H](O)[C@H]1O
- linear alpha-glucan (MNXM527961; seedM:cpd29323)
- phosphate (MNXM9; chebi:43474), HO4P, charge -2, SMILES [H]OP(=O)([O-])[O-]
- ATP (MNXM3; chebi:30616), C10H12N5O13P3, charge -4, SMILES NC1=NC=NC2=C1N=CN2[C@@H]1O[C@H](COP(=O)([O-])OP(=O)([O-])OP(=O)([O-])[O-])[C@@H](O)[C@H]1O
- H2O (WATER; mnx:WATER), H2O, charge 0, SMILES [H]O[H]

The same reaction in each source database:
- ModelSEED rxn29774 (TRANS-RXNAVI-26732.ce.brachyexp.LINEAR-ALPHA-GLUCAN_LINEAR-ALPHA-GLUCAN): H2O [inside] + ATP [inside] + linear alpha-glucan [outside] = ADP [inside] + Phosphate [inside] + H+ [inside] + linear alpha-glucan [inside]
